Curated chemical-gene interactions, Comparative Toxicogenomics Database
Organism: Danio rerio

Effects on cell and tissue processes:
- the compound results in increased apoptotic process, in Embryo, Nonmammalian (PMID 22560901)

Compound: Gliotoxin (MeSH D005912)
